Pathway: molybdopterin biosynthesis
Organism: Bacillus anthracis (strain A0248)

Class: Cofactor biosynthesis

Member: Cyclic pyranopterin monophosphate synthase, gene moaC (BAA_4985), UniProt C3PBI3, EC 4.6.1.17
  (8S)-3',8-cyclo-7,8-dihydroguanosine 5'-triphosphate = cyclic pyranopterin phosphate + diphosphate [RHEA:49580]
  Evidence for the pathway: by sequence model
